KEGG pathways enriched by the differentially expressed mRNAs in the competing endogenous RNA network
Comprehensive analysis of a long non-coding RNA-mediated competitive endogenous RNA network in glioblastoma multiforme. Shengrong Long, et al. Exp Ther Med. 2019 Aug;18(2):1081-1090. PMC6601370, Figure 10

KEGG pathways enriched by the differentially expressed mRNAs in the competing endogenous RNA network. The Rap1 signaling pathway was indicated to be associated with the pathogenesis of glioblastoma multiforme. KEGG, Kyoto Encyclopedia of Genes and Genomes; Rap1, Ras-related protein 1.

Text mining of the figure suggests these Homo sapiens genes: RHO, DAO, CAD, LAT
